Acetazolamide
Rattus norvegicus, Comparative Toxicogenomics Database, MeSH D000086

Effects on cell and tissue processes:
- Acetazolamide inhibits the reaction [Pentobarbital results in increased chemical synaptic transmission], in Hippocampus (PMID 11726434)
- Acetazolamide results in increased positive regulation of urine volume, in Kidney (PMID 13460231)
